beta-amyrin 28-monooxygenase
EC 1.14.14.126
Class: Oxidoreductases > Acting on paired donors, with incorporation or reduction of molecular oxygen > With reduced flavin or flavoprotein as one donor, and incorporation of one atom of oxygen into the other donor
Systematic name: beta-amyrin,[reduced NADPH---hemoprotein reductase]:oxygen oxidoreductase (28-hydroxylating)
Also called: CYP716A52v2; CYP716A12; CYP16A75; beta-amyrin 28-oxidase

Reaction:
beta-amyrin + 3 O2 + 3 [reduced NADPH---hemoprotein reductase] = oleanolate + 3 [oxidized NADPH---hemoprotein reductase] + 4 H2O (overall reaction)
(1a) beta-amyrin + O2 + [reduced NADPH---hemoprotein reductase] = erythrodiol + [oxidized NADPH---hemoprotein reductase] + H2O
(1b) erythrodiol + O2 + [reduced NADPH---hemoprotein reductase] = oleanolic aldehyde + [oxidized NADPH---hemoprotein reductase] + 2 H2O
(1c) oleanolic aldehyde + O2 + [reduced NADPH---hemoprotein reductase] = oleanolate + [oxidized NADPH---hemoprotein reductase] + H2O

Reactions in KEGG:
beta-Amyrin + 3 Oxygen + 3 [Reduced NADPH---hemoprotein reductase] <=> Oleanolic acid + 3 [Oxidized NADPH---hemoprotein reductase] + 4 H2O (R10924)
beta-Amyrin + Oxygen + [Reduced NADPH---hemoprotein reductase] <=> Erythrodiol + [Oxidized NADPH---hemoprotein reductase] + H2O (R10921)
Erythrodiol + Oxygen + [Reduced NADPH---hemoprotein reductase] <=> Oleanolic aldehyde + [Oxidized NADPH---hemoprotein reductase] + 2 H2O (R10922)
Oleanolic aldehyde + Oxygen + [Reduced NADPH---hemoprotein reductase] <=> Oleanolic acid + [Oxidized NADPH---hemoprotein reductase] + H2O (R10923)

Substrates:
beta-amyrin; O2; [reduced NADPH---hemoprotein reductase]; erythrodiol; oleanolic aldehyde

Products:
oleanolate; [oxidized NADPH---hemoprotein reductase]; H2O; erythrodiol; oleanolic aldehyde

Pathways:
Biosynthesis of various plant secondary metabolites (map00999)
Metabolic pathways (map01100)
Biosynthesis of secondary metabolites (map01110)

Comment:
A cytochrome P-450 (heme-thiolate) protein found in plants. The enzyme is involved in the biosynthesis of oleanane-type triterpenoids, such as ginsenoside Ro. The enzyme from Medicago truncatula (barrel medic) (CYP716A12) can also convert alpha-amyrin and lupeol to ursolic acid and betulinic acid, respectively. The enzyme from Maesa lanceolata (false assegai) (CYP16A75) does not catalyse the reaction to completion, resulting in accumulation of both intermediates.

Orthologs:
beta-amyrin 28-monooxygenase (CYP716A, K20667): Arabidopsis CYP716A1, AT5G36130, CYP716A2

History:
EC 1.14.14.126 created 2015 as EC 1.14.13.201, transferred 2018 to EC 1.14.14.126

References:
Fukushima EO et al. CYP716A subfamily members are multifunctional oxidases in triterpenoid biosynthesis. Plant Cell Physiol 52:2050-61 (2011) PMID:22039103
Han JY et al. The involvement of beta-amyrin 28-oxidase (CYP716A52v2) in oleanane-type ginsenoside biosynthesis in Panax ginseng. Plant Cell Physiol 54:2034-46 (2013) PMID:24092881
Moses T et al. Unraveling the triterpenoid saponin biosynthesis of the African shrub Maesa lanceolata. Mol Plant 8:122-35 (2015) PMID:25578277
